# O-antigen biosynthesis locus of Escherichia coli (PUL0389)

Experimentally studied polysaccharide utilization locus (dbCAN-PUL).
Substrate: O-antigen
Direction: biosynthesis
Organism: Escherichia coli
Genome: GU299798, 1102-9919
Loci: 
Evidence: sugar utilization assay, NMR
PMID: 20501518
CAZyme families: GT4,GT4,GT2
Paper: Structural and genetic characterization of the closely related O-antigens of Escherichia coli O85 and Salmonella enterica O17. 20501518, Innate Immun. 2011 Apr;17(2):164-73. doi: 10.1177/1753425910369270. Epub 2010 May 25.

O-Antigen is a part of the lipopolysaccharide present in the outer membrane of Gram-negative bacteria, which confers major antigenic variability to the cell surface. In this study, we report on a previously undefined pair of Escherichia coli and Salmonella enterica with closely related O-antigens. The O-polysaccharides were isolated from the lipopolysaccharides of E. coli O85 and S. enterica O17 by mild acid degradation and studied by sugar analysis and NMR spectroscopy. The following structure was established for the O-unit of the E. coli O85-polysaccharide: The S. enterica O17-polysaccharide has the same carbohydrate backbone and, in addition, contains an O-acetyl group at position 2 of ~80% beta-Galf residues. The O-antigen gene cluster of E. coli O85 was found to be closely related to that of S. enterica O17. Screening of type strains of all E. coli and S. enterica O-serogroups revealed two genes specific to the E. coli O85 O-antigen gene cluster, which can be used for development of PCR-based assays for identification and detection of E. coli O85 strains.

Genes in order:

mnaA, 1103-2239 (+)
wzy, 2266-3384 (+)
wfbQ, 3359-4411 (+): CAZyme, GT4
wzx, 4420-5640 (+)
wfbR, 5630-6796 (+): CAZyme, GT4
wfbS, 6793-7908 (+)
glf, 7908-9008 (+)
wfbU, 9005-9919 (+): CAZyme, GT2_Glycos_transf_2 + GT2